Curated chemical-gene interactions, Comparative Toxicogenomics Database
Organism: Mus musculus

Effects on cell and tissue processes:
- [Dietary Fats affects inositol metabolic process] which results in decreased abundance of the compound, in Serum (PMID 33070067)

Compound: scyllitol (MeSH C009217)
